RFX6 (regulatory factor X, 6)
Signalling relations curated in SPIKE. Organism: Homo sapiens.

- Interacts with: RFX3 (IP) [PMID 16189514]; RFX2 (IP) [PMID 16189514]; DTX2 (IP) [PMID 16189514, 16713569]; SS18L1 (IP) [PMID 16189514]; CCNK (IP) [PMID 16189514, 16713569]; FHL3 (IP) [PMID 16189514]; LMO3 (IP) [PMID 16189514, 16713569]